RNF5
Type: protein
Organism: Homo sapiens
Identifier: Q99942
Protein name: E3 ubiquitin-protein ligase RNF5

Curated causal relations that act on it:
HSPA8 (Heat shock cognate 71 kDa protein) up-regulates the activity of RNF5 by binding.
  Evidence (PMID 21148293; Homo sapiens, HEK-293 cell): JB12 cooperates with cytosolic Hsc70 and the ubiquitin ligase RMA1 to target CFTR and CFTRΔF508 for degradation. JB12 drives Hsc70 to associate with CFTR and the RMA1 E3 complex

Ub:E2 (complex: E2 conjugating enzyme, Ubiquitin) up-regulates the activity of RNF5 by ubiquitination.
  Evidence (PMID 34199813; Homo sapiens): The ubiquitination process is mediated sequentially by three classes of enzymes consisting of a Ub-activating enzyme E1, a Ub-conjugating enzyme E2, and a Ub ligase E3. Ub is first activated by E1 in an adenosine 5′-triphosphate (ATP)-dependent manner t